Data on one enzyme class from the literature (BRENDA) (part 4 of 4)
Localisation in Toxoplasma gondii: intracellular (TgCuTP localizes to intraparasitic structures juxtaposed to the acidocalcisomes and/or plant-like vacuole) [Kenthirapalan 2014]; TgCuTP localizes in close proximity of the acidocalcisomes and/or plant-like vacuole in Toxoplasma gondii [Kenthirapalan 2014]
Cloning in Toxoplasma gondii: gene Tgcutp or TGGT1_020170, recombinant expression of the Myc2-tagged enzyme in Toxoplasma gondii [Kenthirapalan 2014]
Function in Medicago truncatula: physiological function (loss of COPT1 function results in a Cu-mitigated reduction of biomass production when the plant obtains its nitrogen exclusively from symbiotic nitrogen fixation. Mutation of COPT1 results in diminished nitrogenase activity in nodules. Expression of COPT1 in Saccharomyces cerevisiae complements the lack of yeast CTR1 gene) [Senovilla 2018]
Localisation in Medicago truncatula: plasma membrane [Senovilla 2018]
Source tissue in Medicago truncatula: root nodule (differentiation, interzone and early fixation zones of nodule) [Senovilla 2018]
Function in Metallosphaera sedula: malfunction (the copA mutant loses more than half of wild-type levels of copper resistance along with the ability to retain viability during cultivation on chalcopyrite) [Maezato 2012]; physiological function (the Metallosphaera sedula copRTA locus conferrs copper resistance when expressed in Sulfolobus solfataricus. The level produced is more than 8fold less than the resistance level of wild-type Metallosphaera sedula (76 mM)) [Maezato 2012]
Function in Drosophila melanogaster: physiological function (changes in the expression of ATP7A and conserved oligomeric Golgi subunits in Drosophila melanogaster neurons alter synapse development in larvae and copper-induced mortality of adult flies) [Comstra 2017]
Function in Salmonella enterica subsp. enterica serovar Typhimurium: physiological function (deletion of the copper exporters, CopA and GolT decreases infection in wild-type mice but not in mice, in which the Atp7a transporter gen is specifically deleted in cells of the myeloid lineage) [Ladomersky 2017]
Metals and ions in Sphaerobacter thermophilus: copper (CopB exhibits metal-stimulated ATPase activity in response to Cu+, but not Cu2+. Cu+ is coordinated by four sulfur ligands, likely derived from conserved cysteine and methionine residues. The enzyme does bind Cu2+, the binding site is not the prototypical P1B-ATPase transmembrane site and does not involve sulfur coordination) [Purohit 2018]
Natural substrates and products in Saccharolobus solfataricus PBL2025: ATP + H2O + Cu+[side 1] -> ADP + phosphate + Cu+[side 2] [Völlmecke 2012]
Natural substrates and products in Bacillus subtilis 168: ATP + H2O + Cu+[side 1] -> ADP + phosphate + Cu+[side 2] [Zhou 2012]
Natural substrates and products in Plasmodium berghei ANKA: ATP + H2O + Cu+[side 1] -> ADP + phosphate + Cu+[side 2] [Kenthirapalan 2014]
Substrates and products in Enterococcus hirae DSM 20160: ATP + H2O + Cu+[side 1] -> ADP + phosphate + Cu+[side 2] [Petrov 2018]

Enzyme: EC 7.2.2.8: P-type Cu+ transporter.
Protein in Toxoplasma gondii: gene Tgcutp [Kenthirapalan 2014]
Names used in Toxoplasma gondii: copper-transporting ATPase [Kenthirapalan 2014]; copper-transporting P-type ATPase [Kenthirapalan 2014]; CuTP [Kenthirapalan 2014]
Protein in Medicago truncatula: studied in [Senovilla 2018]
Names used in Medicago truncatula: COPT1 [Senovilla 2018]
Protein in Metallosphaera sedula: studied in [Maezato 2012]
Names used in Metallosphaera sedula: CopA [Maezato 2012]
Protein in Drosophila melanogaster: studied in [Comstra 2017]
Names used in Drosophila melanogaster: ATP7A [Comstra 2017]
Protein in Salmonella enterica subsp. enterica serovar Typhimurium: A0A0H3NA56 [Ladomersky 2017]
Names used in Salmonella enterica subsp. enterica serovar Typhimurium: CopA [Ladomersky 2017]
Protein in Sphaerobacter thermophilus: studied in [Purohit 2018]
Names used in Sphaerobacter thermophilus: CopB [Purohit 2018]
Protein in Saccharolobus solfataricus PBL2025: copA (B2CQV8) (gene copB; copA (B2CQV8): gene copA) [Völlmecke 2012]
Protein in Bacillus subtilis 168: copA (O32220) [Zhou 2012]
Protein in Plasmodium berghei ANKA: gene cutP [Kenthirapalan 2014]
Protein in Enterococcus hirae DSM 20160: copB (P05425) (isoform CopB) [Petrov 2018]
Protein in Saccharolobus solfataricus 98/2: copA (B2CQV8) [Villafane 2009, Villafane 2011]
Protein in Mus musculus C57/BL6J: Atp7a (Q64430) [Sudhahar 2013]
Protein in Legionella pneumophila subsp. pneumophila DSM 7513: copA (Q5ZWR1) [Autzen 2018, Gronberg 2016]
Protein in Salmonella enterica subsp. enterica serovar Typhimurium SL1344: A0A0H3NA56 [Ladomersky 2017]

References:
[Völlmecke 2012] Völlmecke, C.; Drees, S.L.; Reimann, J.; Albers, S.V.; Lübben, M. The ATPases CopA and CopB both contribute to copper resistance of the thermoacidophilic archaeon Sulfolobus solfataricus (2012), Microbiology, 158, 1622-1633.
[Villafane 2009] Villafane, A.A.; Voskoboynik, Y.; Cuebas, M.; Ruhl, I.; Bini, E. Response to excess copper in the hyperthermophile Sulfolobus solfataricus strain 98/2 (2009), Biochem. Biophys. Res. Commun., 385, 67-71.
[Maezato 2012] Maezato, Y.; Johnson, T.; McCarthy, S.; Dana, K.; Blum, P. Metal resistance and lithoautotrophy in the extreme thermoacidophile Metallosphaera sedula (2012), J. Bacteriol., 194, 6856-6863.
[Villafane 2011] Villafane, A.; Voskoboynik, Y.; Ruhl, I.; Sannino, D.; Maezato, Y.; Blum, P.; Bini, E. CopR of Sulfolobus solfataricus represents a novel class of archaeal-specific copper-responsive activators of transcription (2011), Microbiology, 157, 2808-2817.
[Zhou 2012] Zhou, L.; Singleton, C.; Le Brun, N.E. CopAb, the second N-terminal soluble domain of Bacillus subtilis CopA, dominates the Cu(I)-binding properties of CopAab (2012), Dalton Trans., 41, 5939-5948.
[Sudhahar 2013] Sudhahar, V.; Urao, N.; Oshikawa, J.; McKinney, R.D.; Llanos, R.M.; Mercer, J.F.; Ushio-Fukai, M.; Fukai, T. Copper transporter ATP7A protects against endothelial dysfunction in type 1 diabetic mice by regulating extracellular superoxide dismutase (2013), Diabetes, 62, 3839-3850.
[Kenthirapalan 2014] Kenthirapalan, S.; Waters, A.P.; Matuschewski, K.; Kooij, T.W. Copper-transporting ATPase is important for malaria parasite fertility (2014), Mol. Microbiol., 91, 315-325.
[Autzen 2018] Autzen, H.E.; Koldso, H.; Stansfeld, P.J.; Gourdon, P.; Sansom, M.S.P.; Nissen, P. Interactions of a bacterial Cu(I)-ATPase with a complex lipid environment (2018), Biochemistry, 57, 4063-4073 .
[Gronberg 2016] Gronberg, C.; Sitsel, O.; Lindahl, E.; Gourdon, P.; Andersson, M. Membrane anchoring and ion-entry dynamics in P-type ATPase copper transport (2016), Biophys. J., 111, 2417-2429 .
[Comstra 2017] Comstra, H.; McArthy, J.; Rudin-Rush, S.; Hartwig, C.; Gokhale, A.; Zlatic, S.; Blackburn, J.; Werner, E.; Petris, M.; D'Souza, P.; Panuwet, P.; Barr, D.; Lupashin, V.; Vrailas-Mortimer, A.; Faundez, V. The interactome of the copper transporter ATP7A belongs to a network of neurodevelopmental and neurodegeneration factors (2017), eLife, 6, e24722 .
[Ladomersky 2017] Ladomersky, E.; Khan, A.; Shanbhag, V.; Cavet, J.; Chan, J.; Weisman, G.; Petris, M. Host and pathogen copper-transporting P-type ATPases function antagonistically during Salmonella infection (2017), Infect. Immun., 85, e00351-17 .
[Senovilla 2018] Senovilla, M.; Castro-Rodriguez, R.; Abreu, I.; Escudero, V.; Kryvoruchko, I.; Udvardi, M.K.; Imperial, J.; Gonzalez-Guerrero, M. Medicago truncatula copper transporter 1 (MtCOPT1) delivers copper for symbiotic nitrogen fixation (2018), New Phytol., 218, 696-709 .
[Petrov 2018] Petrov, E.; Menon, G.; Rohde, P.; Battle, A.; Martinac, B.; Solioz, M. Xenon-inhibition of the MscL mechanosensitive channel and the CopB copper ATPase under different conditions suggests direct effects on these proteins (2018), PLoS ONE, 13, e0198110 .
[Purohit 2018] Purohit, R.; Ross, M.O.; Batelu, S.; Kusowski, A.; Stemmler, T.L.; Hoffman, B.M.; Rosenzweig, A.C. Cu+-specific CopB transporter Revising P1B-type ATPase classification (2018), Proc. Natl. Acad. Sci. USA, 115, 2108-2113 .